Organism: Homo sapiens
Source: scConnect, family

Members (16):
CD22, CD276, CD28, CD33, CD80, CD86, CTLA4, HAVCR2, ICOS, ILDR2, LAG3, LILRB1, PDCD1, PVRIG, TIGIT, VSIR

Category: Other immune checkpoint proteins